Citrate hydro-lyase (3-isopropylmalate dehydratase large subunit, leuC, UniProt B7VBP9)

Organism: Pseudomonas aeruginosa LESB58
EC: 4.2.1.33
Copies in the complex: 2

Function
Catalyzes the isomerization between 2-isopropylmalate and 3-isopropylmalate, via the formation of 2-isopropylmaleate.

Reactions catalysed
cis-Aconitic acid + Water => D-threo-Isocitric acid
Citric acid => Water + cis-Aconitic acid